8-D-Olivosyl-landomycin (cpd20040) in ModelSEED biochemistry

formula C25H24O9, charge 0, mass 468.0; SMILES Cc1cc(O)c2c(c1)C[C@@H](O)C1=C2C(=O)c2c(O)ccc(O[C@H]3C[C@@H](O)[C@H](O)[C@@H](C)O3)c2C1=O; InChIKey KFUXKXHMNCBEOS-XNZPQWAXSA-N

Synonyms: Landomycin I

KEGG C18778

Formed in:
- Landomycin H => 8-D-Olivosyl-landomycin (rxn16198)
Consumed in:
- 8-D-Olivosyl-landomycin => Landomycin D (rxn16189)